CPNE1 (copine I)
Signalling relations curated in SPIKE. Organism: Homo sapiens.

- Interacts with: PDCD6 (IP) [PMID 16189514]; BCOR (IP) [PMID 16713569]; ACTB (IP) [PMID 16189514]; CPNE4 (IP) [PMID 16189514]; YWHAZ [PMID 15161933]; MYCBP (IP) [PMID 16189514]